Rho-related GTP-binding protein RhoV (gene RHOV, UniProt Q96L33, HMDBP08806, locus 15q13.3); also called CDC42-like GTPase 2, GTP-binding protein-like 2, Rho GTPase-like protein ARHV, WRCH-2, Wnt-1 responsive Cdc42 homolog 2

Organism: Homo sapiens
EC: 3.6.5.2
Location: Cell membrane; Lipid-anchor; Lipid-anchor; Endosome membrane; Cytoplasmic side; Cytoplasmic side
General function: Involved in GTP binding
Specific function: Plays a role in the control of the actin cytoskeleton via activation of the JNK pathway
Domains: Ras (PF00071)

Associated metabolites:
Magnesium

Gene Ontology:
Component: cell part; intracellular
Function: guanyl ribonucleotide binding; guanyl nucleotide binding; purine nucleotide binding; gtp binding; binding; nucleotide binding
Process: regulation of biological process; small gtpase mediated signal transduction; intracellular signal transduction; regulation of cellular process; signal transduction; biological regulation

References:
PMID 15489334, PMID 11956592, PMID 11839775